Pathway: L-serine biosynthesis
Organism: Campylobacter jejuni subsp. jejuni serotype O:2 (strain ATCC 700819 / NCTC 11168)

Class: Amino-acid biosynthesis

Sub-pathway: L-serine from 3-phospho-D-glycerate
Step 2 of 3: Phosphoserine aminotransferase, gene serC (Cj0326), UniProt Q9PIH3, EC 2.6.1.52
  O-phospho-L-serine + 2-oxoglutarate = 3-phosphooxypyruvate + L-glutamate [RHEA:14329]
  4-(phosphooxy)-L-threonine + 2-oxoglutarate = (R)-3-hydroxy-2-oxo-4-phosphooxybutanoate + L-glutamate [RHEA:16573]
  Cofactors: pyridoxal 5'-phosphate
  Location: Cytoplasm
  Function: Catalyzes the reversible conversion of 3-phosphohydroxypyruvate to phosphoserine and of 3-hydroxy-2-oxo-4-phosphonooxybutanoate to phosphohydroxythreonine.
  Evidence for the pathway: by sequence model
